MNXR200364: reaction in the MetaNetX namespace

Reaction: L-tryptophyl-5'-AMP + a tRNATrp = an L-tryptophanyl-[tRNATrp] + AMP
Not balanced or not checked.

The same reaction in each source database:
- MetaCyc RXN-23893: (L-tryptophanyl)adenylate + a tRNATrp => an L-tryptophanyl-[tRNATrp] + AMP + H+
